Text mining of the figure suggests these Homo sapiens genes: PPOX, HPPD, HPD, GGT1, GGTLC5P, GGTLC3, GGT2P, GGTLC4P, ACACA, BMS1, ACACB, PAEP, PREP, PTPN22, PLA2G15, ACSS2, ACCS, ACTR2, ANGPTL2, AICDA, PITX2, NR2F2, ANGPTL1, ACTR1A, ARFRP1, APOBEC2

Caption: Biosynthetic pathways of natural melanins. The rendered light spots show the colours of different substances. The hollow arrow suggests multiple reactions in the step. Biosynthetic pathways of plant melanin, pyomelanin, pheomelanin, eumelanin, GHB melanin, and allomelanin are indicated in blue, orange, brown, green, magenta, and grass green, respectively. Alb, Ayg, Arp, and Abr enzymes are derived from Aspergillus fumigatus. The core intermediates are highlighted with black boxes. PPO, polyphenoloxidase; TAT, tyrosine aminotransferase; HppD, 4‐hydroxyphenylpyruvate dioxygenase; Tyr1, tyrosinase; Lac1, laccase; 4ABS, 4‐aminobenzoate synthase; 4ABH, 4‐aminobenzoate hydroxylase; GGT, γ‐Glutaminyltransferase; ACS, acetate‐CoA ligase; ACC, acetyl‐CoA carboxylase; PEP, phosphoenolpyruvate; GHB; γ‐L‐glutaminyl‐4‐hydroxybenzene; GBQ, γ‐L‐glutaminyl‐3,4‐benzoquinone; THN, trihydroxynaphthalene; T3HN, 1,3,8‐tetrahydroxynaphthalene; DHN, dihydroxynaphthalene (Glagoleva et al., 2020)
Paper: Natural pigments derived from plants and microorganisms: classification, biosynthesis, and applications. Qian Tang, et al. Plant Biotechnol J. 2025 Feb;23(2). PMC11772333, F8
Pathway figure: Biosynthetic pathways of natural melanins
